Alpha-aminoadipic semialdehyde dehydrogenase (ALDH7A1, UniProt P49419)

Organism: Homo sapiens
EC: 1.2.1.31; 1.2.1.3; 1.2.1.8
Copies in the complex: 4

Function
Multifunctional enzyme mediating important protective effects. Metabolizes betaine aldehyde to betaine, an important cellular osmolyte and methyl donor. Protects cells from oxidative stress by metabolizing a number of lipid peroxidation-derived aldehydes. Involved in lysine catabolism.

Reactions catalysed
Betaine aldehyde + NAD + Water => Betaine + NADH
Allysine + NAD + Water => Aminoadipic acid + NADH